Organism: Rattus norvegicus
EC: 2.5.1.18
Specific function: Catalyzes the inactivation of reactive sulfate esters in carcinogenic arylmethanols. Highest activity towards ethacrynic acid and cumene hydroperoxide.
Domains: GST_C (PF00043), GST_N (PF02798)

Reactions:
RX+Glutathione = HX+R-S-glutathione (experimental data)

Pathways:
Chemical carcinogenesis - DNA adducts (map05204); Chemical carcinogenesis - reactive oxygen species (map05208); Chemical carcinogenesis - receptor activation (map05207); Drug metabolism - cytochrome P450 (map00982); Drug metabolism - other enzymes (map00983); Fluid shear stress and atherosclerosis (map05418); Glutathione metabolism (map00480); Hepatocellular carcinoma (map05225); Metabolism of xenobiotics by cytochrome P450 (map00980); Platinum drug resistance (map01524)

Associated metabolites:
Cumene hydroperoxide

Gene Ontology:
Biological process: glutathione metabolic process; cellular response to leukemia inhibitory factor; response to salicylic acid
Cellular component: cytoplasm; nucleus; cytosol
Molecular function: glutathione transferase activity; glutathione peroxidase activity

References:
PMID 15489334, PMID 1848757, PMID 8761485, PMID 1764080, PMID 7802657, PMID 2114406

Protein: Glutathione S-transferase theta-2 (gene GSTT2, UniProt P30713, HMDBP12770); also called GST 12-12, GST class-theta-2, Glutathione S-transferase 12, Glutathione S-transferase Yrs-Yrs